XDH
Organism: Homo sapiens
Identifier: P47989
Protein name: Xanthine dehydrogenase/oxidase

Regulation collected from pathway and interaction resources:
- CDK5 (Cyclin-dependent kinase 5) acts on XDH [PhosphoSite, iPTMnet; PMID 25831123]
- Signalling regulators without a cited paper, each activates XDH: IFNG, OSM [Wang]
- AR (Androgen receptor) regulates transcription of XDH [HTRIdb; PMID 20610535]
- FOXP3 (Forkhead box protein P3) regulates transcription of XDH [HTRIdb; PMID 20554955]
- Transcription factors without a cited paper, each regulates transcription of XDH: CEBPA [PAZAR, RegNetwork, TRED, DoRothEA confidence A]
- hsa-miR-199a-5p targets the mRNA of XDH [miRTarBase; PMID 36920714]
- Small molecules without a cited paper, each acts on XDH: 2723601, 30323, 31703, 5746, 5978, 667490 [CancerDrugsDB]
- Phosphorylation at Thr222 by CDK5 [PhosphoSite]

Intercellular roles and location: extracellular, intracellular, receptor, secreted
NetPath pathways: Advanced glycation end-products (AGE/RAGE); Thymic stromal lymphopoietin (TSLP)